Target: PPCS
Organism: Homo sapiens
Identifier: Q9HAB8
Protein name: Phosphopantothenate--cysteine ligase

Regulation collected from pathway and interaction resources:
- HIF1A (Hypoxia-inducible factor 1-alpha) regulates transcription of PPCS [HTRIdb; PMID 19828020]
- Binding partners, no direction known: PPCS [HINT, HPRD, HuRI; PMID 12906824, 34582681]

Intercellular roles and location: intracellular